# SOHLH1 (spermatogenesis and oogenesis specific basic helix-loop-helix 1)

Organism: Homo sapiens
Source: CollecTRI
Content: signed transcription factor to target gene interactions collected from curated and text-mined resources

Activated targets (4):
- ZP3 (zona pellucida glycoprotein 3): SIGNOR; PMID 16690745
- ZP1 (zona pellucida glycoprotein 1): SIGNOR; PMID 16690745
- LHX8 (LIM homeobox 8): SIGNOR, TFactS; PMID 16690745
- KIT (KIT proto-oncogene, receptor tyrosine kinase): ExTRI, SIGNOR; PMID 22328502
